# Protein arginine N-methyltransferase 5 (gene CSUL, UniProt Q9U6Y9, HMDBP13356); also called JBP1 homolog, Protein arginine N-methyltransferase capsuleen

Organism: Drosophila melanogaster
EC: 2.1.1.-
Specific function: Arginine methyltransferase that can both catalyze the formation of omega-N monomethylarginine (MMA) and symmetrical dimethylarginine (sDMA) (By similarity). Specifically mediates the symmetrical dimethylation of arginine residues in the small nuclear ribonucleoproteins SmD1 and SmD3. Required for arginine symmetrical dimethylation of piwi family proteins, piwi, aub and AGO3, during germline development. Required during oogenesis for pole cell formation in the pathway controlled by oskar (osk) and for abdominal segments during early embryogenesis. Involved in nanos (nos) and germ cell mRNAs localization.
Domains: PRMT5 (PF05185), PRMT5_C (PF17286), PRMT5_TIM (PF17285)

## Reactions
S-Adenosylmethionine + arginine-[histone] = S-Adenosylhomocysteine + N(omega)-methyl-arginine-[histone] (experimental data)

## Associated metabolites
Dimethylarginine

## Gene Ontology
Biological process: histone arginine methylation; peptidyl-arginine methylation; intracellular mRNA localization; P granule organization; pole plasm assembly; pole plasm protein localization; regulation of transcription, DNA-dependent
Cellular component: cytosol; nucleus
Molecular function: histone-arginine N-methyltransferase activity; protein-arginine N-methyltransferase activity; protein-arginine omega-N symmetric methyltransferase activity; protein methyltransferase activity

## References
PMID 10531356, PMID 10731132, PMID 12537572, PMID 12537569, PMID 14705965, PMID 15800004, PMID 18369183, PMID 19377467, PMID 19926723